Down-regulation of miR-543 expression increases the sensitivity of colorectal cancer cells to 5-Fluorouracil through the PTEN/PI3K/AKT pathway
Down-regulation of miR-543 expression increases the sensitivity of colorectal cancer cells to 5-Fluorouracil through the PTEN/PI3K/AKT pathway. Gang Liu, et al. Biosci Rep. 2019 Mar 29;39(3):BSR20190249. PMC6430726, F7

. Proposed model of MiR-543 attenuate sensitivity of colon cancer cells to 5FU-induced apoptosis.

Text mining of the figure suggests these Homo sapiens genes: PTEN, MIR543, BCL2
Text mining of the figure suggests these Mus musculus genes: Pten, Mir543, Bcl2
